6-methoxypodophyllotoxin 7-glucoside (cpd35330) in ModelSEED biochemistry

formula C29H34O14, charge 0, mass 606.579; SMILES COc1cc([C@@H]2c3cc4c(c(OC)c3[C@@H](O[C@@H]3O[C@H](CO)[C@@H](O)[C@H](O)[C@H]3O)C3COC(=O)C32)OCO4)cc(OC)c1OC; InChIKey ZBHUQQHYXHVILV-BLEHMCQWSA-N

MetaCyc CPD-16747

Formed in:
- UDP-glucose + 6-methoxypodophyllotoxin <=> UDP + H+ + 6-methoxypodophyllotoxin 7-glucoside (rxn47285)
Consumed in:
- H2O + 6-methoxypodophyllotoxin 7-glucoside => D-Glucose + 6-methoxypodophyllotoxin (rxn41990)